UBXN11 (UBX domain protein 11)
Signalling relations curated in SPIKE. Organism: Homo sapiens.

- Interacts with: TRAF2 (Y2H) [PMID 16189514, 17145710]; ZFYVE9 (Y2H) [PMID 15231748]